Pathway: polypeptide chain elongation
Organism: Tolumonas auensis (strain DSM 9187 / NBRC 110442 / TA 4)

Class: Protein biosynthesis

Member: Elongation factor P, gene efp (Tola_3147), UniProt C4LDX4
  Location: Cytoplasm
  Function: Involved in peptide bond synthesis. Stimulates efficient translation and peptide-bond synthesis on native or reconstituted 70S ribosomes in vitro. Probably functions indirectly by altering the affinity of the ribosome for aminoacyl-tRNA, thus increasing their reactivity as acceptors for peptidyl transferase.
  Evidence for the pathway: by sequence model
